CSNK1 (Casein kinase 1)
Signalling relations curated in SPIKE. Organism: Homo sapiens.
Serine/threonine protein kinases

- Family with members: CSNK1A1, CSNK1A1L, CSNK1D, CSNK1E, CSNK1G1, CSNK1G2, CSNK1G3